Candidate Homo sapiens genes, from OCR of the figure and alias matching: MTOR, HOMER2, BDNF

Caption: Polyphenols modulate processes leading to synapse growth and increased receptor density. (1) Polyphenol metabolites activate the CREB pathway, thus increasing the expression and release of brain-derived neurotrophic factor from the synapse. (2) Elevated brain-derived neurotrophic factor expression binds to pre- and postsynaptic tropomyosin receptor kinase B receptors. (3) This triggers glutamate release, PI3K/mTOR signaling, and Arc IEG synthesis. (4) Sustained activation of mTOR leads to enhanced translational efficiency, while IEGs may influence expression of scaffolding proteins, increase receptor density and ultimately synaptic efficacy. Adapted from ().
Paper: Recommendations for Development of Botanical Polyphenols as “Natural Drugs” for Promotion of Resilience Against Stress-Induced Depression and Cognitive Impairment. Libby Ward, et al. Neuromolecular Med. ;18(3):487-495. PMC4985489, Fig. 2
Pathway figure: Recommendations for Development of Botanical Polyphenols as “Natural Drugs” for Promotion of Resilience Against Stress-Induced Depression and Cognitive Impairment
